Candidate Homo sapiens genes, from OCR of the figure and alias matching: TLR4, TMBIM1, TUB

Caption: Tibim1 reduces TLR4-dependent liver damage. A wide range of stimuli can activate TLR4 receptor on hepatocytes activating inflammatory signaling and liver disease progression. Endosomal TLR4 recycling perpetuates liver inflammation and liver disease progression. Tmbim1 functions as a regulator of multivesicular body lysosomal pathway and as a key suppressor of steatohepatitis by facilitating the lysosomal degradation of Tlr4.
Paper: Tmbim 1, a novel anti-inflammatory approach for NASH treatment. Alexander Wree, et al. Hepatology. ;67(1):438-441. PMC5770148, Fig. 1
Pathway figure: Tibim1 reduces TLR4-dependent liver damage
